Wnt8b (MGI:MGI:109485)
GO-CAM causal activity model. Organism: Mus musculus.

Annotated activities:
- Wnt8b acts causally upstream of or within positive regulation of gene expression (input Wnt2b) [PMID 19890917]
- Wnt8b acts causally upstream of or within positive regulation of gene expression (input Wnt7a) [PMID 19890917]
- Wnt8b acts causally upstream of or within animal organ morphogenesis [PMID 9889131]
- Wnt8b acts causally upstream of or within negative regulation of gene expression [PMID 19890917]
- Wnt8b acts causally upstream of or within signal transduction [PMID 9889131]
- Wnt8b acts causally upstream of or within cell-cell signaling [PMID 9889131]
- Wnt8b has signaling receptor binding [PMID 9889131]